Disease: Yellow fever
KEGG disease H00384
Category: Viral infectious disease

Yellow fever is an infectious disease caused by Yellow fever virus (YFV), a flavivirus in the Flaviviridae family of +ssRNA viruses, and transmitted by Aedes mosquitoes. YFV was first isolated in 1927 in West Africa.

## Pathogens
Yellow fever virus

## Drugs
Yellow fever vaccine

## Parent group
Mosquito-borne viral fever
Arthropod-borne viral fever

## Classification
Human diseases in ICD-11 classification > 01 Certain infectious or parasitic diseases > Certain arthropod-borne viral fevers > 1D47  Yellow fever
Genome-based classification of infectious diseases > Viral infections > Infections caused by +ssRNA viruses
Infectious diseases by law in Japan [br08406.html]
Specified pathogens by law in Japan [br08416.html]

## Cross-references
ICD-11: 1D47
MeSH: D015004
MedlinePlus: 001365

## References
Barnett ED. Yellow fever: epidemiology and prevention. Clin Infect Dis 44:850-6 (2007) doi:10.1086/511869
Jentes ES et al. The revised global yellow fever risk map and recommendations for vaccination, 2010: consensus of the Informal WHO Working Group on Geographic Risk for Yellow Fever. Lancet Infect Dis 11:622-32 (2011) doi:10.1016/S1473-3099(11)70147-5
